ubiquinol-8(in) + nitrate(out) = ubiquinone-8(in) + nitrite(out) + H2O(out)
Rhea reaction RHEA:29123

Left side:
- ubiquinol-8 (inside): CHEBI:61682; formula C49H76O4, charge 0; SMILES COc1c(O)c(C)c(C/C=C(\C)CC/C=C(\C)CC/C=C(\C)CC/C=C(\C)CC/C=C(\C)CC/C=C(\C)CC/C=C(\C)CCC=C(C)C)c(O)c1OC
- nitrate (outside): CHEBI:17632; formula NO3, charge -1; SMILES O=[N+]([O-])[O-]
Right side:
- ubiquinone-8 (inside): CHEBI:61683; formula C49H74O4, charge 0; SMILES COC1=C(OC)C(=O)C(C/C=C(\C)CC/C=C(\C)CC/C=C(\C)CC/C=C(\C)CC/C=C(\C)CC/C=C(\C)CC/C=C(\C)CCC=C(C)C)=C(C)C1=O
- nitrite (outside): CHEBI:16301; formula NO2, charge -1; SMILES O=N[O-]
- H2O [water] (outside): CHEBI:15377; formula H2O, charge 0; SMILES O
Reaction SMILES (left to right): COC1=C(O)C(C)=C(C/C=C(\C)CC/C=C(\C)CC/C=C(\C)CC/C=C(\C)CC/C=C(\C)CC/C=C(\C)CC/C=C(\C)CCC=C(C)C)C(O)=C1OC.O=[N+]([O-])[O-]>>COC1=C(OC)C(=O)C(C/C=C(\C)CC/C=C(\C)CC/C=C(\C)CC/C=C(\C)CC/C=C(\C)CC/C=C(\C)CC/C=C(\C)CCC=C(C)C)=C(C)C1=O.O=N[O-].[H]O[H]
Status: approved, transport across a membrane, chemically balanced.
Gene Ontology function: GO:0160182 nitrate reductase (quinone) activity
Specific form of: a ubiquinol + nitrate = a ubiquinone + nitrite + H2O (RHEA:29119)

Literature: PMID:14674886
